A pathway curated in 204 organisms.

Members:
- N-acetylmuramic acid 6-phosphate etherase (EC 4.2.1.126), 194 proteins: N-acetyl-D-muramate 6-phosphate + H2O = N-acetyl-D-glucosamine 6-phosphate + (R)-lactate
- N-acetylmuramic acid 6-phosphate etherase 1 (EC 4.2.1.126), 5 proteins: N-acetyl-D-muramate 6-phosphate + H2O = N-acetyl-D-glucosamine 6-phosphate + (R)-lactate
- N-acetylmuramic acid 6-phosphate etherase 2 (EC 4.2.1.126), 5 proteins: N-acetyl-D-muramate 6-phosphate + H2O = N-acetyl-D-glucosamine 6-phosphate + (R)-lactate
Regulators:
- HTH-type transcriptional regulator MurR, 26 proteins

Pathway: N-acetylmuramate degradation (amino-sugar metabolism).
